Caption: The example of the further mapping onto metabolic pathways. An area, where the compounds similar with C05431 (neurosporene) have been frequently found, can be easily detected by the red colored compounds (indicated by the dashed line in this figure). This means that a neurosporene and its derivatives are likely to be located around the gateway of the ‘Carotenoid biosynthesis’ pathway (map00906). Actually, they are important intermediates for generating carotenoids.
Paper: SIMCOMP/SUBCOMP: chemical structure search servers for network analyses. Masahiro Hattori, et al. Nucleic Acids Res. 2010 Jul 1;38(Web Server issue):W652-W656. PMC2896122, F2
Pathway figure: The example of the further mapping onto metabolic pathways
